Disease: Parkinson's disease
Species: Homo sapiens
Database: PhosphoSitePlus disease-associated sites

Proteins with increased modification (5):
- MAPT (microtubule associated protein tau): S404-p increased (Guam ALS/parkinsonism-dementia complex); T181-p increased (Guam ALS/parkinsonism-dementia complex); S396-p increased (Guam ALS/parkinsonism-dementia complex); S422-p increased (Guam ALS/parkinsonism-dementia complex); S262-p increased (Guam ALS/parkinsonism-dementia complex); T231-p increased (Guam ALS/parkinsonism-dementia complex); PMID 8858002
- WWOX (WW domain containing oxidoreductase): Y33-p increased; PMID 18371080
- SNCA (synuclein alpha): S129-p increased; S129-p increased (PD patients had higher S129 phosphorylation levels compared to healthy controls. Patients with multiple system atrophy (MSA) or progressive supranuclear palsy (PSP) patient, had lower S129 phosphorylation than PD patients or healthy controls. There was a weak correlation with P-S129 levels and severity of the PD.); S129-p increased (Lower pS129 levels correlated with worse clinical condition at early stages, but better condition at later stages.); Y39-p increased (accumulates in Lewy bodies); Y39-p increased; PMID 14579119, 12505616, 11813001, 22344688, 21849493, 21865317, 21562258, 25637461, 27348587, 28636593
- UBA52-RPS27A-UBB-UBC: S65-p increased; PMID 26389970
- PRDX2 (peroxiredoxin 2): T89-p increased; PMID 17610816

Proteins with decreased modification (3):
- AKT1 (AKT serine/threonine kinase 1): S473-p decreased; S473-p  (Parkinson's disease associated mutations showed reduced interactions and phosphorylation of AKT1.); PMID 19800394, 21658387
- CRTC1 (CREB regulated transcription coactivator 1): S215-p decreased; PMID 27903866
- GSK3B (glycogen synthase kinase 3 beta): S9-p decreased (Parkinson's disease dementia); Y216-p decreased (Parkinson's disease dementia); PMID 27609071

Proteins with changes both ways (1):
- PRKN (parkin RBR E3 ubiquitin protein ligase): S131-p decreased; Y143-p increased; PMID 17327227, 20823226

Proteins with other changes (3):
- HTRA2 (HtrA serine peptidase 2): S142-p decreased; increased (hyperphosphorylation in Parkinsons disease brains; hypophosphorylation in Parkinson's disease brains carrying C575R and Y431H mutations); PMID 17906618
- NR4A2 (nuclear receptor subfamily 4 group A member 2): S125-p mutation of site (patient with S125C mutation); PMID 17890097
- PINK1 (PTEN induced kinase 1): T313-p ; PMID 22238344
